Chondroitin 4-sulfate
KEGG glycan G00353
Also called: delta-Di-4S; DS-18; (GalNAc)1 (L4-en-thrHexA)1 (S)1

Properties:
  Mass: 475.4
  Composition: (GalNAc)1 (L4-en-thrHexA)1 (S)1

Comment:
  Same as: C04864

Cross-references:
  CCSD
  :
  12100
  29164
  29924
  30542
  30571
  30588
  30601
  31374
  32055
  32393
  40433
  40928
  41753
  41832
  41848
  41930
  41951
  44721
  45279
  45318
  45683
  47611
  49034
  49091
  49576
  50290
  GlyTouCan:
  G23890BD
  JCGGDB:
  JCGG-STR008021
